Pathway: isopentenyl diphosphate biosynthesis via DXP pathway
Organism: Nitrosospira multiformis (strain ATCC 25196 / NCIMB 11849 / C 71)

Class: Isoprenoid biosynthesis

Sub-pathway: isopentenyl diphosphate from 1-deoxy-D-xylulose 5-phosphate
Step 1 of 6: 1-deoxy-D-xylulose 5-phosphate reductoisomerase, gene dxr (Nmul_A0663), UniProt Q2YBA1, EC 1.1.1.267
  1-deoxy-D-xylulose 5-phosphate + NADPH + H(+) => 2-C-methyl-D-erythritol 4-phosphate + NADP(+) [RHEA:13717]
  Cofactors: Mg(2+), Mn(2+)
  Evidence for the pathway: by sequence model
Step 2 of 6: 2-C-methyl-D-erythritol 4-phosphate cytidylyltransferase, gene ispD (Nmul_A2127), UniProt Q2Y751, EC 2.7.7.60
  2-C-methyl-D-erythritol 4-phosphate + CTP + H(+) = 4-CDP-2-C-methyl-D-erythritol + diphosphate [RHEA:13429]
  Function: Catalyzes the formation of 4-diphosphocytidyl-2-C-methyl-D-erythritol from CTP and 2-C-methyl-D-erythritol 4-phosphate (MEP).
  Evidence for the pathway: by sequence model
Step 3 of 6: 4-diphosphocytidyl-2-C-methyl-D-erythritol kinase, gene ispE (Nmul_A0588), UniProt Q2YBH5, EC 2.7.1.148
  4-CDP-2-C-methyl-D-erythritol + ATP = 4-CDP-2-C-methyl-D-erythritol 2-phosphate + ADP + H(+) [RHEA:18437]
  Function: Catalyzes the phosphorylation of the position 2 hydroxy group of 4-diphosphocytidyl-2C-methyl-D-erythritol.
  Evidence for the pathway: by sequence model
Step 4 of 6: 2-C-methyl-D-erythritol 2,4-cyclodiphosphate synthase, gene ispF (Nmul_A2126), UniProt Q2Y752, EC 4.6.1.12
  4-CDP-2-C-methyl-D-erythritol 2-phosphate = 2-C-methyl-D-erythritol 2,4-cyclic diphosphate + CMP [RHEA:23864]
  Cofactors: a divalent metal cation
  Function: Involved in the biosynthesis of isopentenyl diphosphate (IPP) and dimethylallyl diphosphate (DMAPP), two major building blocks of isoprenoid compounds. Catalyzes the conversion of 4-diphosphocytidyl-2-C-methyl-D-erythritol 2-phosphate (CDP-ME2P) to 2-C-methyl-D-erythritol 2,4-cyclodiphosphate (ME-CPP) with a corresponding release of cytidine 5-monophosphate (CMP).
  Evidence for the pathway: by sequence model
